Text mining of the figure suggests these Homo sapiens genes: LPL, ABCA1, ABCG1, SCARB1, VLDLR, ACSS2, MDH1, FASN, SLC25A1, ACLY, ACSL4, ACSM3, ACACB, INSIG1, THRSP, SREBF1, ESR1, INSIG2, DBI, GPD1L, SCAP, ESRRA, GK5, AGK, LPIN1, FDFT1, AGPAT1, DGAT1, XDH, CH25H, PLIN2, GPAM, BTN1A1, TG

Caption: This figure depicts a model of the lipid synthesis genes in the human mammary epithelial cell during secretory activation according to cell compartment. C, cytoplasm; M, mitochondria; N, nucleus; E, endoplasmic reticulum; G, Golgi; CLD, cytoplasmic lipid droplet, MFG, milk fat globule. The VLDL-TG core (or chylomicrons) is hydrolyzed by LPL in cooperation with VLDLR and releases LCFA for transport across the endothelium into the extracellular space. LCFA are imported into mammary cells via CD36 in concert with SLC27A5. Once LCFAs cross the membrane, most are activated into an LC-acyl-CoA (LCACoA) primarily via ACSL1 & 4 for subsequent utilization. ACACA & B synthesize malonyl-CoA, and both acetyl-CoA and malonyl-CoA are substrates for FASN. Formation of acetyl-CoA from acetate is carried out by ACSS2. Acetyl CoA can also be derived from citrate by action of ACLY. Mitochondria generate ATP, protons, and citrate as fuel and substrate for de novo FA synthesis. OLAH (thioestrase II) interacts with FASN to produce medium-chain FA (C6-C14) and subsequent activation by ACSM3, which allows FAs to enter into the TG synthesis pathway. Glycerol and acylglycerols are activated by GK, GK5, and AGK. LCACoA bind primarily to DBI and FABP3, which transports them to specific intracellular organelles for serving as substrate for TG synthesis. Activated glycerol and LCACoA form TG via sequential reactions carried out by GPAM, AGPAT1, LIPIN1, and DGAT1. Cholesterol is mainly synthesized within the MEC (overall upregulation of genes responsible for synthesis) and little is imported (downregulation of transporters except ABCG2). Once TG and cholesterol are formed, they are inserted into the ER membrane to form tiny CLD. These fuse to form bigger CLD and are secreted, by an apocrine mechanism, surrounded by apical membrane into the alveolar lumen as MFG through the interaction of PLIN2 with BTN1A1 and XDH. The outer MFG membrane contains, among other membrane proteins derived from the apical membrane, lipid transporters and cholesterol. We propose that a role for SREBF1 and THSRP activation, via prolactin receptor signaling (STAT5B) is crucial in activation of genes involved in lipolysis, de novo synthesis, FA activation, and TG and cholesterol biosynthesis. SREBF1 is not active in the nucleus until cleaved by a process in the Golgi involving SCAP and INSIG. ESRRA activation via PPARA triggers upregulation of genes involved in FA transporter (CD36), lipase (LPL), FA binding (FABP3), and FA activation (ACSL1).
Paper: Regulation of lipid synthesis genes and milk fat production in human mammary epithelial cells during secretory activation. Mahmoud A. Mohammad, et al. Am J Physiol Endocrinol Metab. 2013 Sep 15;305(6):E700-E716. PMC3761196, F8
Pathway figure: This figure depicts a model of the lipid synthesis genes in the human mammary epithelial cell during secretory activation according to cell compartment
